Signal transduction model of the EGF receptor signaling pathway
An Integrated Model of Epidermal Growth Factor Receptor Trafficking and Signal Transduction. Haluk Resat, et al. Biophys J. 2003 Aug;85(2):730-743. PMC1303198, F2

Signal transduction model of the EGF receptor signaling pathway. This figure is adapted from . The rate constants of the reactions 3–25 are tabulated in Table II of . The rates for reactions 1 and 2 are tabulated in Table III.
